RNMT (RNA (guanine-7-) methyltransferase)
Signalling relations curated in SPIKE. Organism: Homo sapiens.

Member of: CE:Pol II CTD:Spt5 complex (complex)